# st3gal4, ST3 beta-galactoside alpha-2,3-sialyltransferase 4 (Danio rerio)

Lipid-related gene in the LIPID MAPS Proteome Database (LMP011923). Gene ID 504044. UniProt A2RUW6, Q6KB53.

Synonyms: siat4c; im:7151092; zgc:158162
GO function: sialyltransferase activity (IEA)
GO process: protein glycosylation (IEA)
GO component: integral component of Golgi membrane (IEA)
Domains: Glycosyl transferase, family 29; Sialyltransferase